Pathway figure: Escaping Death: How Cancer Cells and Infected Cells Resist Cell-Mediated Cytotoxicity
Paper: Escaping Death: How Cancer Cells and Infected Cells Resist Cell-Mediated Cytotoxicity. Karoliina Tuomela, et al. Front Immunol. 2022;13:867098. PMC8984481, F1
Possible Homo sapiens genes, matched automatically to the figure's text: BID, BAX, FADD, CASP8, MLKL, RIPK3, RIPK1, TRADD, TRAF2, TNF, SHARPIN, FAS
Possible Mus musculus genes, matched automatically to the figure's text: Bid, Bax, Fadd, Casp8, Mlkl, Ripk3, Ripk1, Tradd, Traf2, Fasl, Tnf, Sharpin, Fas

Caption: Mechanisms of lymphocyte cytotoxicity. Following activation, cytotoxic effector cells can kill through granule-mediated cytotoxicity, death receptor-mediated cytotoxicity, or TNF-mediated cytotoxicity. (A) During granule-mediated cytotoxicity, perforin and granzymes are released from lytic granules into the synaptic cleft. Perforin forms pores in the target cell membrane. At high concentrations of perforin, osmotic flux through pores leads to cell swelling and necrotic cell death. Perforin can facilitate the uptake of granzyme B through direct diffusion or endocytosis. Granzyme B directly cleaves caspase 3 to induce apoptosis or triggers the mitochondrial apoptotic pathway via Bid cleavage into tBid. tBid recruits Bax/Bak leading to mitochondrial outer membrane permeabilization (MOMP) and apoptosis. Granzyme B may also degrade Mcl-1 releasing Bim to activate MOMP. Granzyme B can also cleave ICAD contributing to DNA damage, α-tubulin leading to cytoskeletal degradation, or gasdermin E, which forms pores in the cell membrane to induce pyroptosis. (B) Ligation of death receptors (Fas/DR4/DR5) by FasL or TRAIL triggers assembly of the death-inducing signalling complex (DISC) composed of FADD and pro-caspase 8/10. Caspase 8/10 induces apoptosis via direct caspase 3 cleavage or the mitochondrial apoptotic pathway via Bid cleavage. (C) Ligation of TNFR1 by TNF triggers the assembly of complex I (TRADD, RIPK1, TRAF2, cIAP1/2). LUBAC ubiquitinates complex I components leading to pro-survival signalling via NF-κB and MAPK pathways. In the absence of ubiquitination, RIPK1 dissociates and forms complex II with FADD and pro-caspase 8/10. Cleavage of pro-caspase 8/10 triggers apoptosis by the same pathways as FasL/TRAIL. In the presence of insufficient pro-caspase 8, RIPK1 can also recruit RIPK3, which activates MLKL to trigger necroptosis.
